Regulon: Fnr regulon
Organism: Shewanella denitrificans OS217
Source: RegPrecise 3
Regulator type: Transcription factor
Size: 32 genes in 12 operons
Method: comparative genomics reconstruction; positions are relative to the first gene's start codon
Biological process: Anaerobic metabolism
Effector: Oxygen
Regulator family: CRP
Regulator locus tag: Sden_1843
Regulog: Fnr - Shewanellaceae

Regulated operons:
- ydhD. Site: GTGATGTGCATCAT at -133 (score 4.5). Genes: ydhD (Sden_1640): Glutaredoxin-related protein.
- cyaB. Site: TTGATCTAGATCAC at -153 (score 5). Genes: cyaB (Sden_2784): Adenylate cyclase (EC 4.6.1.1).
- cydA-cydB-ybgT. Site: TTGATCTAAATCAA at -153 (score 5.3). Genes: cydA (Sden_1274): Cytochrome d ubiquinol oxidase, subunit I (EC 1.10.3.-); cydB (Sden_1275): Cytochrome d ubiquinol oxidase, subunit II (EC 1.10.3.-); ybgT (Sden_1276): Cyd operon protein YbgT.
- ccoN-ccoO-ccoQ-ccoP-ccoH-ccoI-ccoS-ccoX-fnr. Sites: TTGATCCAGATCAA at -220 (score 5.3); TTGATGTAGCTCAA at -178 (score 5.1). Genes: ccoN (Sden_1851): Cytochrome c oxidase, cbb3-type, subunit CcoN (EC 1.9.3.1); ccoO (Sden_1850): Cytochrome c oxidase, cbb3-type, subunit CcoO (EC 1.9.3.1); ccoQ (Sden_1849): Cytochrome c oxidase, cbb3-type, subunit CcoQ (EC 1.9.3.1); ccoP (Sden_1848): Cytochrome c oxidase, cbb3-type, subunit CcoP (EC 1.9.3.1); ccoH (Sden_1847): Cytochrome c oxidase, cbb3-type, biogenesis protein CcoH; ccoI (Sden_1846): Cytochrome c oxidase, maturation protein CcoI; Copper-translocating P-type ATPase (EC 3.6.3.4); ccoS (Sden_1845): Cytochrome c oxidase, maturation protein CcoS, involved in heme b insertion; ccoX (Sden_1844): Cytochrome c oxidase, cbb3-type, predicted component; fnr (Sden_1843): Anaerobic metabolism transcriptional regulator Fnr, Fnr family.
- napE2-napD2-napA2-napB2-napC2. Site: CTGATCTAGATCAA at -69 (score 5.1). Genes: napE2 (Sden_1495): Periplasmic nitrate reductase component NapE; napD2 (Sden_1496): Periplasmic nitrate reductase component NapD; napA2 (Sden_1497): Periplasmic nitrate reductase precursor (EC 1.7.99.4); napB2 (Sden_1498): Nitrate reductase cytochrome c550-type subunit; napC2 (Sden_1499): Cytochrome c-type protein NapC.
- uspE. Site: TTGATATAGCTCAC at -69 (score 4.2). Genes: uspE (Sden_1842): Universal stress protein E.
- ompW. Sites: GTGAATTAGATCAA at -153 (score 4.5); TTGATCCAGATCAA at -103 (score 5.3). Genes: ompW (Sden_2589): Outer membrane protein W precursor.
- cydD-cydC. Site: CTGAGCTAAATCAA at -222 (score 4.4). Genes: cydD (Sden_0860): Transport ATP-binding protein CydD; cydC (Sden_0859): Transport ATP-binding protein CydC.
- bfr2-bfr1. Site: TTGATTTGGATCAC at -36 (score 4.6). Genes: bfr2 (Sden_0990): Bacterioferritin; bfr1 (Sden_0991): Bacterioferritin.
- coxB-coxA-coxZ-coxC. Site: GTGATCTTGATCAA at -312 (score 4.9). Genes: coxB (Sden_3517): Cytochrome c oxidase, polypeptide II (EC 1.9.3.1); coxA (Sden_3518): Cytochrome c oxidase, polypeptide I (EC 1.9.3.1); coxZ (Sden_3519): Cytochrome c oxidase biogenesis protein, predicted copper delivery; coxC (Sden_3520): Cytochrome c oxidase, polypeptide III (EC 1.9.3.1).
- nrdD-nrdG. Site: ATGATCTAGATCAA at -166 (score 5.5). Genes: nrdD (Sden_1419): Ribonucleotide reductase of class III (anaerobic), large subunit (EC 1.17.4.2); nrdG (Sden_1420): Ribonucleotide reductase of class III (anaerobic), activating protein (EC 1.97.1.4).
- SO0579. Site: TTGATGCAGGTCAA at -87 (score 4.5). Genes: SO0579 (Sden_0539): Predicted serine/threonine protein kinase.
